mtor signaling pathway

Organism: Homo sapiens
Source: BioCarta (as imported by the Pathway Interaction Database) mtorpathway

Outcomes:
- translational elongation: activated by: 40s Ribosome subunit/60s Ribosome Subunit/RNA strand

Steps (the source gives no order; links and order are inferred where one step's product is used by another):

Step 1
Reaction: GH (GH1) [extracellular region] + GH R/IRS-1 → IRS-1 (IRS1) {active} + GH/GH R
Where:
  GH R/IRS-1 = complex of GH (GH1), IRS-1 (IRS1)
  GH/GH R = complex of GH (GH1), GH R (GHR)
Next: step 2

Step 2
Reaction: PI3K → PI3K {active}
Catalysed by: IRS-1 (IRS1) {active}
Where:
  PI3K = complex of PI3K regulatory subunit polypeptide 1 (PIK3R1), phosphatidylinositol-4,5-bisphosphate 3-kinase (PIK3CA)
  PI3K {active} = complex of PI3K regulatory subunit polypeptide 1 (PIK3R1), phosphatidylinositol-4,5-bisphosphate 3-kinase (PIK3CA)
Next: step 3

Step 3
Reaction: PIP2 → PIP3
Catalysed by: PI3K {active}
Next: step 4, step 5

Step 4
Reaction: PIP3 → PIP2
Catalysed by: phosphatidylinositol-3,4,5-trisphosphate 3-phosphohydrolase (PTEN)
Next: step 3

Step 5
Reaction: PDK-1 (PDPK1) + PDK2 → PDK-1 (PDPK1) {active} + PDK2 {active}
Catalysed by: PIP3
Next: step 6

Step 6
Reaction: AKT (AKT1) → AKT (AKT1) {active}
Catalysed by: PDK2 {active} | PDK-1 (PDPK1) {active}
Next: step 25, step 7, step 13

Step 7
Reaction: FRAP (MTOR) → FRAP (MTOR) {active}
Catalysed by: AKT (AKT1) {active}
Next: step 16, step 8, step 24, step 10, step 11

Step 8
Reaction: FRAP (MTOR) {active} → FRAP (MTOR)
Catalysed by: FKBP12/Rapamycin
Where:
  FKBP12/Rapamycin = complex of Rapamycin, FKBP12 (FKBP1A)
Next: step 9, step 7

Step 9
Reaction: FRAP (MTOR) → FRAP (MTOR) {active}
Catalysed by: Rheb
Next: step 16, step 8, step 24, step 10, step 11

Step 10
Reaction: FRAP (MTOR) {active} → FRAP (MTOR)
Catalysed by: CCI-779
Next: step 9, step 7

Step 11
Reaction: p70S6K (RPS6KB1) → p70S6K (RPS6KB1) {active}
Catalysed by: FRAP (MTOR) {active}
Next: step 12, step 14, step 15

Step 12
Reaction: p70S6K (RPS6KB1) {active} → p70S6K (RPS6KB1)
Catalysed by: PP2A (PPP2R5D)
Next: step 13, step 11

Step 13
Reaction: p70S6K (RPS6KB1) → p70S6K (RPS6KB1) {active}
Catalysed by: AKT (AKT1) {active}
Next: step 12, step 14, step 15

Step 14
Reaction: eIF-4B (EIF4B) → eIF-4B (EIF4B) {active}
Catalysed by: p70S6K (RPS6KB1) {active}
Next: step 21

Step 15
Reaction: RPS6/eIF3/40s Ribosome subunit → RPS6(+)/eIF3/40s Ribosome subunit
Catalysed by: p70S6K (RPS6KB1) {active}
Where:
  RPS6/eIF3/40s Ribosome subunit = complex of RPS6, 40s Ribosome subunit, eIF3 (EIF3A)
  RPS6(+)/eIF3/40s Ribosome subunit = complex of 40s Ribosome subunit, RPS6 {active}, eIF3 (EIF3A)
Next: step 22

Step 16: Complex assembly
Reaction: EIF-4E/EIF4EBP → EIF-4E (EIF4E) + EIF-4EBP (EIF4EBP1) {inactive}
Catalysed by: FRAP (MTOR) {active}
Where:
  EIF-4E/EIF4EBP = complex of EIF-4EBP (EIF4EBP1), EIF-4E (EIF4E)
Next: step 18, step 19, step 17, step 20

Step 17
Reaction: EIF-4EBP (EIF4EBP1) {inactive} → EIF-4EBP (EIF4EBP1)
Catalysed by: PP2A (PPP2R5D)
Next: step 18

Step 18: Complex assembly
Reaction: EIF-4EBP (EIF4EBP1) + EIF-4E (EIF4E) → EIF-4E/EIF4EBP
Next: step 16

Step 19: Complex assembly
Reaction: EIF-4A (EIF4A1) + EIF-4E (EIF4E) + EIF-4G (EIF4G1) → EIF-4F
Catalysed by: Mnk1 (MKNK1) {active}
Where:
  EIF-4F = complex of EIF-4G (EIF4G1), EIF-4A (EIF4A1), EIF-4E (EIF4E)
Next: step 21

Step 20: Complex assembly
Reaction: EIF-4A (EIF4A1) + EIF-4E (EIF4E) + EIF-4G (EIF4G1) → EIF-4F
Catalysed by: PP2A (PPP2R5D)
Next: step 21

Step 21: Complex assembly
Reaction: EIF-4F + eIF-4B (EIF4B) {active} + RNA strand → EIF-4E/EIF-4G/EIF-4A/eIF-4B/RNA strand
Where:
  EIF-4E/EIF-4G/EIF-4A/eIF-4B/RNA strand = complex of EIF-4G (EIF4G1), EIF-4A (EIF4A1), EIF-4E (EIF4E), eIF-4B (EIF4B) {active}, RNA strand
Next: step 22

Step 22: Complex assembly
Reaction: RPS6(+)/eIF3/40s Ribosome subunit + EIF-4E/EIF-4G/EIF-4A/eIF-4B/RNA strand → RPS6 {active} + EIF-4E/EIF-4G/EIF-4A/eIF-4B/RNA strand/eIF3/40s Ribosome subunit
Where:
  EIF-4E/EIF-4G/EIF-4A/eIF-4B/RNA strand/eIF3/40s Ribosome subunit = complex of EIF-4G (EIF4G1), 40s Ribosome subunit, EIF-4A (EIF4A1), EIF-4E (EIF4E), eIF-4B (EIF4B) {active}, RNA strand, eIF3 (EIF3A)
Next: step 23

Step 23: Complex assembly
Reaction: 60s Ribosome Subunit + EIF-4E/EIF-4G/EIF-4A/eIF-4B/RNA strand/eIF3/40s Ribosome subunit → EIF-4A (EIF4A1) + EIF-4E (EIF4E) + 40s Ribosome subunit/60s Ribosome Subunit/RNA strand + eIF-4B (EIF4B) {active} + EIF-4G (EIF4G1) + eIF3 (EIF3A)
Where:
  40s Ribosome subunit/60s Ribosome Subunit/RNA strand = complex of 40s Ribosome subunit, 60s Ribosome Subunit, RNA strand
Next: step 21, step 18, step 19, step 20, translational elongation

Step 24
Reaction: PP2A (PPP2R5D) → PP2A (PPP2R5D) {inactive}
Catalysed by: FRAP (MTOR) {active}

Step 25
Reaction: TSC1/TSC2 → TSC1/TSC2 {active}
Catalysed by: AKT (AKT1) {active}
Where:
  TSC1/TSC2 = complex of TSC2, TSC1
  TSC1/TSC2 {active} = complex of TSC2, TSC1
Next: step 26

Step 26
Reaction: gtp + Rheb → Rheb {active} + guanosine diphosphate
Catalysed by: TSC1/TSC2 {active}

Members (24): AKT1, EIF3A, EIF4A1, EIF4B, EIF4E, EIF4EBP1, EIF4G1, FKBP1A, GH1, GHR, IRS1, MKNK1, MTOR, PDK2, PDPK1, PIK3CA, PIK3R1, PPP2R5D, PTEN, RHEB, RPS6, RPS6KB1, TSC1, TSC2